ptk2ab (ZFIN:ZDB-GENE-020114-1)
GO-CAM causal activity model. Organism: Danio rerio.

Annotated activities:
- ptk2ab acts causally upstream of or within lens fiber cell morphogenesis [PMID 23097490]